Reaction: Precorrin 8X <-> Hydrogenobyrinate (SABIO-RK)

Pseudomonas denitrificans: precorrin-8X methylmutase (EC 5.4.99.61), cobH (P21638). Source: The final step in the biosynthesis of hydrogenobyrinic acid is catalyzed by the cobH gene product with precorrin-8x as the substrate (PMID 1732194).
  - Precorrin 8X => Hydrogenobyrinate; rate law Michaelis-Menten; recombinant; pH 7.7; Vmax 6.389e-08 mol s^-1 g^-1, Km(Precorrin 8X) 9.1e-07 ± 4e-08 M, kcat 0.001417 s^-1, concentration(Precorrin 8X) 1.8e-07 to 5.45e-06 M
  - Precorrin 8X => Hydrogenobyrinate; rate law Competitive product inhibition; recombinant; pH 7.7; concentration(Precorrin 8X) 1.8e-07 to 5.45e-06 M, concentration(Hydrogenobyrinate) 0 to 2.5e-06 M, Ki(Hydrogenobyrinate) 1.7e-07 ± 1e-08 M